A lipid-related gene of Homo sapiens (LIPID MAPS Proteome Database).

EC Number: 3.1.4.4
Catalytic Activity: A phosphatidylcholine + H(2)O = choline + a phosphatidate.
Similarity: Belongs to the phospholipase D family.
Similarity: Contains 2 PLD phosphodiesterase domains.
Subcellular Location: Membrane ; Single-pass membrane protein .
KEGG pathways: Ether lipid metabolism
Reactome pathways: Role of phospholipids in phagocytosis; Synthesis of IP3 and IP4 in the cytosol; Synthesis of PG
GO function: N-acylphosphatidylethanolamine-specific phospholipase D activity (IEA); phosphatidylinositol phospholipase C activity (TAS); phospholipase D activity (IEA)
GO process: glycerophospholipid biosynthetic process (TAS); hematopoietic progenitor cell differentiation (IEA); inositol phosphate metabolic process (TAS); lipid catabolic process (IEA); phagocytosis (IEA); phosphatidylglycerol biosynthetic process (TAS); phospholipid metabolic process (TAS); small molecule metabolic process (TAS)
GO component: endoplasmic reticulum membrane (TAS); integral component of membrane (IEA); nucleus (IEA); phagocytic vesicle (IEA); trans-Golgi network membrane (IEA)
Domains: Phospholipase D/Transphosphatidylase

Name of this entry: PLD4, phospholipase D family, member 4 (Homo sapiens).